CLDN9 (Homo sapiens): relations recorded in Comparative Toxicogenomics Database

CLDN9 is affected by 17beta-estradiol [PMID 23019147]; 5-azacytidine [PMID 18661270]; Arsenic Trioxide [PMID 20458559]; BKM120 [PMID 36139627]; Licochalcone B [PMID 33647349]; aflatoxin B1 [PMID 27153756]; aristolochic acid A [PMID 33212167]; benzo[a]pyrene [PMID 27901495]; cisplatin [PMID 27392435]; copper(II) sulfate [PMID 19549813]; dimethyl sulfoxide [PMID 18661270]; ethylparaben [PMID 37690743]; hydrogen peroxide [PMID 18661270]; methotrexate [PMID 24449571]; ozone [PMID 35430440]; paracetamol [PMID 22230336, 29067470]; sodium arsenite [PMID 34032870, 37682722]; sotorasib [PMID 36139627]; sunitinib [PMID 31533062]; trametinib [PMID 36139627]; trichostatin A [PMID 18661270]; triclosan [PMID 30510588]; valproic acid [PMID 29154799].